Pathway figure: The arachidonic acid metabolite 11Beta-ProstaglandinF2A controls intestinal epithelial healing: deficiency in patients with Crohn’s disease
Paper: The arachidonic acid metabolite 11β-ProstaglandinF2α controls intestinal epithelial healing: deficiency in patients with Crohn’s disease. Sabrina Coquenlorge, et al. Sci Rep. 2016;6:25203. PMC4853710, Figure 8
Candidate Homo sapiens genes, from OCR of the figure and alias matching: PTGDS, TFDP2, AKR1C3, HPGDS

Caption: Human EGC can produce PUFA metabolites derived from n-3 or n-6. Among the 21 mediators secreted by human EGC, only two by-products of prostaglandin D2 (PGD2), 15dPGJ2 and 11βPGF2α were misproduced by CD EGC that express less L-PGDS and AKR1C3 but the same level of COX1 and COX2. 15dPGJ2 and 11βPGF2α glial production regulates IEB healing through PPARg and DP2 dependent pathway.
